Fridlyand2010_GlucoseSensitivity_B (BioModels BIOMD0000000349)

Organism: Homo sapiens
Publication: PMID 20497556
Annotated as: GO:0044342, GO:0061178

This a model from the article:
Glucose sensing in the pancreatic beta cell: a computational systems analysis.
Fridlyand LE, Philipson LH.Theor Biol Med Model.2010 May 24;7:15. 20497556,
Abstract:
BACKGROUND:
Pancreatic beta-cells respond to rising blood glucose by increasing oxidative metabolism, leading to an increased ATP/ADP ratio in the cytoplasm. This leads to a closure of KATP channels, depolarization of the plasma membrane, influx of calcium and the eventual secretion of insulin. Such mechanism suggests that beta-cell metabolism should have a functional regulation specific to secretion, as opposed to coupling to contraction. The goal of this work is to uncover contributions of the cytoplasmic and mitochondrial processes in this secretory coupling mechanism using mathematical modeling in a systems biology approach. METHODS:
We describe a mathematical model of beta-cell sensitivity to glucose. The cytoplasmic part of the model includes equations describing glucokinase, glycolysis, pyruvate reduction, NADH and ATP production and consumption. The mitochondrial part begins with production of NADH, which is regulated by pyruvate dehydrogenase. NADH is used in the electron transport chain to establish a proton motive force, driving the F1F0 ATPase. Redox shuttles and mitochondrial Ca2+ handling were also modeled. RESULTS:
The model correctly predicts changes in the ATP/ADP ratio, Ca2+ and other metabolic parameters in response to changes in substrate delivery at steady-state and during cytoplasmic Ca2+ oscillations. Our analysis of the model simulations suggests that the mitochondrial membrane potential should be relatively lower in beta cells compared with other cell types to permit precise mitochondrial regulation of the cytoplasmic ATP/ADP ratio. This key difference may follow from a relative reduction in respiratory activity. The model demonstrates how activity of lactate dehydrogenase, uncoupling proteins and the redox shuttles can regulate beta-cell function in concert; that independent oscillations of cytoplasmic Ca2+ can lead to slow coupled metabolic oscillations; and that the relatively low production rate of reactive oxygen species in beta-cells under physiological conditions is a consequence of the relatively decreased mitochondrial membrane potential. CONCLUSION:
This comprehensive model predicts a special role for mitochondrial control mechanisms in insulin secretion and ROS generation in the beta cell. The model can be used for testing and generating control hypotheses and will help to provide a more complete understanding of beta-cell glucose-sensing central to the physiology and pathology of pancreatic beta-cells.
This model was taken from the Vcell MathModel directory and was converted to SBML


Species
- G3P: CHEBI:17138
- PYR: CHEBI:15361
- ATP: CHEBI:15422
- NADHm: CHEBI:16908
- NADHc: CHEBI:16908
- Vm
- Cam: CHEBI:29108

Rules and equations
- ACa = 1 + -1 * 1 / exp(Cam * 1 / KpCam)
- AD = MgADP * MgADP * 1 / (MgADP * MgADP + Kmadp * Kmadp)
- ADP = Ao + -ATP
- AT = Vm^hp * 1 / (Kmph^hp + Vm^hp)
- DelJNCa = 1 + Ni^3 * 1 / KNaj^3 + Cam * 1 / KCaj + Ni^3 * Cam * 1 / (KNaj^3 * KCaj) + Nam^3 * 1 / KNaj^3 + Cac * 1 / KCaj + Nam^3 * Cac * 1 / (KNaj^3 * KCaj)
- FDe = NADHm * 1 / (KmNh + NADHm)
- FLNADc = NADHc * 1 / (Klnc + NADHc * 1 / NADc) * 1 / NADc
- FNADc = NADHc * 1 / (KTNc + NADHc * 1 / NADc) * 1 / NADc
- FPCa = 1 * 1 / (1 + u2 * (1 + u1 * 1 / (1 + Cam * 1 / KCam)^2))
- FPNAD = NADm * 1 / (KPNm + NADm * 1 / NADHm) * 1 / NADHm
- FPYR = PYR * 1 / (Kmpyr + PYR)
- FTe = (1 + kat * Vm) * 1 / (1 + kbt * Vm)
- hCa = 1 * 1 / (1 + exp(0.166667 * (15 + Vp)))
- IKCa = gKCa * nKCa * (75 + Vp)
- IVCa = gmVCa * PVCa * hCa * (-100 + Vp)
- JGlu = Vmglu * Glu^hgl * ATP * 1 / (Kmgl^hgl + Glu^hgl) * 1 / (KmATP + ATP)
- Jgpd = Vmgpd * G3P * NADc * 1 / (G3P + Kmg3p) * 1 / (KgNc + NADc * 1 / NADHc) * 1 / NADHc
- Jhl = (Plb + Plr) * exp(klp * Vm)
- Jhres = Vme * FTe * FDe
- JLDH = Vmldh * FLNADc * PYR * 1 / (KmLD + PYR)
- JNCa = Vmnc * (exp(0.5 * Vm * Ni^3 * Cam * 1 / (Tv * KNaj^3 * KCaj)) + -exp(-0.5 * Vm * Nam^3 * Cac * 1 / (Tv * KNaj^3 * KCaj))) * 1 / DelJNCa
- JO2 = 0.1 * Jhres
- Jph = Vmph * AD * AT * ACa
- JPYR = Vmpdh * FPNAD * FPCa * FPYR
- Jtnadh = Tnadh * FNADc * NADm * 1 / (KTNm + NADm * 1 / NADHm) * 1 / NADHm
- Juni = PCa * ZCa * Vm * (am * Cam * exp(-Vm * ZCa * 1 / Tv) + -ai * Cac) * 1 / Tv * 1 / (-1 + exp(-Vm * ZCa * 1 / Tv))
- MgADP = 0.055 * ADP
- NADc = Ntc + -NADHc
- NADm = Ntm + -NADHm
- nKCa = Cac^3 * 1 / (0.015625 + Cac^3)
- PVCa = 1 * 1 / (1 + exp(0.105263 * (-19 + -Vp)))
- d(G3P)/dt = (2 * JGlu + -Jgpd) * 1 / Vi + -kgpd * G3P
- d(PYR)/dt = (Jgpd + -JPYR + -JLDH) * 1 / (Vi + Vmmit)
- d(ATP)/dt = -(kATP + kATPCa * Cac) * ATP + (2 * JGlu + 0.231 * Jph) * 1 / Vi
- d(NADHm)/dt = (4.6 * JPYR + -0.1 * Jhres + Jtnadh) * 1 / Vmmit + -knadhm * NADHm
- d(NADHc)/dt = (Jgpd + -Jtnadh + -JLDH) * 1 / Vi + -knadhc * NADHc
- d(Vm)/dt = (Jhres + -Jph + -Jhl + -2 * Juni + -JNCa) * 1 / Cmit
- d(Cam)/dt = fm * (Juni + -JNCa) * 1 / Vmmit
- d(Vp)/dt = -(IVCa + IKCa) * 1 / Cmp
- d(Cac)/dt = -fi * IVCa * 1 / (2 * F * Vci) + -ksg * Cac

Parameters
ai = 0.341; am = 0.2; Ao = 4000; ATP_init = 3700; Cac_init = 0.1; Cam_init = 0.2; Cmit = 1.82; Cmp = 6158; F = 96480; fi = 0.01; fm = 0.0003; G3P_init = 30
gKCa = 25; Glu = 8; gmVCa = 20; hgl = 1.7; hp = 8; hpc = 8; kat = -0.00492; kATP = 4e-05; kATPCa = 9e-05; kbt = -0.00443; kCaA = 30; KCaj = 8
KCam = 0.05; KgNc = 0.09; kgpd = 1e-05; Klnc = 1; klp = 0.0305; Kmadp = 20; KmATP = 500; Kmg3p = 200; Kmgl = 7; KmLD = 47.5; KmNh = 3000; Kmph = 131.4
Kmpyr = 47.5; knadhc = 0.0001; knadhm = 0.0001; KNaj = 8000; KpCam = 0.165; KPNm = 81; ksg = 2e-05; KTNc = 0.002; KTNm = 16.78; NADHc_init = 10; NADHm_init = 50; Nam = 5000
Ni = 10000; Ntc = 2000; Ntm = 2200; PCa = 0.004; Plb = 0.0012; Plr = 0.0012; PYR_init = 10; Tnadh = 0.05; Tv = 26.73; u1 = 1.5; u2 = 1.1; Vci = 0.764
Vi = 0.53; Vm_init = 100; Vme = 22; Vmglu = 0.011; Vmgpd = 0.5; Vmldh = 1.2; Vmmit = 0.0144; Vmnc = 0.025; Vmpdh = 0.3; Vmph = 8; Vp_init = -70; ZCa = 2
Vp; Cac

Initial assignments
- G3P = G3P_init
- PYR = PYR_init
- ATP = ATP_init
- NADHm = NADHm_init
- NADHc = NADHc_init
- Vm = Vm_init
- Cam = Cam_init
- Vp = Vp_init
- Cac = Cac_init